Organism: Saccharophagus degradans (strain 2-40 / ATCC 43961 / DSM 17024)

Member: 7-cyano-7-deazaguanine synthase, gene queC (Sde_2525), UniProt Q21HP4, EC 6.3.4.20
  7-carboxy-7-carbaguanine + NH4(+) + 2 ATP => 7-cyano-7-carbaguanine + 2 AMP + 2 diphosphate + 2 H(+) [RHEA:27982]
  7-carboxy-7-carbaguanine + ATP + H(+) => 7-carboxyadenylyl-7-carbaguanine + diphosphate [RHEA:85175]
  7-carboxyadenylyl-7-carbaguanine + NH4(+) => 7-amido-7-carbaguanine + AMP + 2 H(+) [RHEA:85179]
  7-amido-7-carbaguanine + ATP => 7-iminomethyladenylyl-7-carbaguanine + diphosphate [RHEA:85183]
  7-iminomethyladenylyl-7-carbaguanine => 7-cyano-7-carbaguanine + AMP + H(+) [RHEA:85187]
  Cofactors: Zn(2+)
  Function: Catalyzes the ATP-dependent conversion of 7-carboxy-7-deazaguanine (CDG) to 7-cyano-7-deazaguanine (preQ(0)).
  Evidence for the pathway: by sequence model

Pathway: 7-cyano-7-deazaguanine biosynthesis (purine metabolism) in Saccharophagus degradans (strain 2-40 / ATCC 43961 / DSM 17024).
